CBFbeta-MYH11
Type: fusion protein
Organism: Homo sapiens
Identifier: SIGNOR-FP3

Targets:
CBFbeta-MYH11 (fusion protein) down-regulates Differentiation (phenotype) (indirect). PMID 29958106
CBFbeta-MYH11 (fusion protein) down-regulates the activity of RUNX1 by binding. PMID 29958106
CBFbeta-MYH11 (fusion protein) down-regulates the activity of TP53 by binding. PMID 26387755
CBFbeta-MYH11 (fusion protein) down-regulates the activity of Core Binding Factor complex (complex) by relocalization (indirect). PMID 9632809
CBFbeta-MYH11 (fusion protein) represses the expression of TP53 by transcriptional regulation (indirect). PMID 9834241